Signaling pathways involved in the recognition of HSV
Immunomodulatory Strategies in Herpes Simplex Virus Encephalitis. Jocelyne Piret, et al. Clin Microbiol Rev. 2020 Apr;33(2):e00105-19. PMC7018500, F1

Signaling pathways involved in the recognition of HSV. Viral glycoproteins are sensed by TLR2 located at the cell surface, whereas the abundant CpG motifs present in the viral dsDNA are recognized by endosomal TLR9. Both TLR2 and TLR9 signal through the MyD88/TAK1 pathway to activate NF-κB and AP-1. In the cytosol, viral dsDNA also induces the synthesis of cGAMP by cGAS, which activates the STING/TRIF/TRAF3 signaling pathway. Intermediate dsRNA produced during viral replication is recognized by endosomal TLR3 or cytosolic RIG-I and Mda5 sensors that signal, respectively, through TRIF/TRAF3 or IPS-1/TRAF3 pathways to activate IRF3 and IRF7. Activated NF-κB, AP-1, or dimers of IRF3 and IRF7 induce the production of type I IFNs (IFN-α/β) and proinflammatory cytokines. IFN-α/β bind to the IFNAR receptor, and the signal is transduced to JAK-1 and TYK-2, which phosphorylate STAT1 and STAT2, respectively. The complex of phosphorylated STAT1 and STAT2 heterodimerizes with IRF9 and translocates to the nucleus to induce the transcription of interferon-stimulated genes.

Automatic matches of the figure's words to Homo sapiens gene names (unchecked): TLR2, MYD88, CGAS, TLR9, TLR3, STAT1, STAT2, TRAF3, IRF3, IRF7, IRF9, JAK1, TYK2
